Kinetic measurements of one enzymatic reaction
Trypanosoma brucei: trypanothione synthase (EC 6.3.1.9), tryS (Q8IEX1). Source: Dissecting the catalytic mechanism of Trypanosoma brucei trypanothione synthetase by kinetic analysis and computational modeling (PMID 23814051).
  forward direction

Reaction: Glutathionylspermidine + Enzyme-ATP-Glutathione complex <-> Enzyme-ATP-Glutathione-Glutathionylspermidine complex (SABIO-RK)